Pyruvate fermentation to lactate in Bacillus subtilis (strain 168)

Class: Fermentation

Sub-pathway: (S)-lactate from pyruvate
Step 1 of 1: L-lactate dehydrogenase, gene ldh (BSU03050), UniProt P13714, EC 1.1.1.27
  (S)-lactate + NAD(+) = pyruvate + NADH + H(+) [RHEA:23444]
  Regulation: Allosterically activated by fructose 1,6-bisphosphate (FBP).
  Location: Cytoplasm
  Function: Catalyzes the conversion of lactate to pyruvate.
  Evidence for the pathway: curator inference (PMID:10809684)
